Pathway figure: Anti-apoptotic mechanisms of hyperglycemia
Paper: Hyperglycemia and Chemoresistance in Breast Cancer: From Cellular Mechanisms to Treatment Response. Jie Qiu, et al. Front Oncol. 2021;11:628359. PMC7947364, F2
Automatic matches of the figure's words to Homo sapiens gene names (unchecked): TP53, TP63, TP73, HIPK2, DECR1, EPHB2, MAPK1, MAPK3, MTG1, RAC1, RNASE1

Caption: The anti-apoptotic mechanisms of hyperglycemia. Activation of anti-apoptotic genes promotes chemotherapeutic drug resistance. PPP, Pentose phosphate pathway; HIPK2, Homologous domain interacting protein kinase1; Erk, extracellular regulated protein kinase; P53, a tumor suppressor gene.
